Relations of Homo sapiens SLC25A39 in Comparative Toxicogenomics Database, through Pathway Commons

SLC25A39 is affected by Enterolactone [PMID 19167446]; N,N,N',N'-tetrakis(2-pyridylmethyl)ethylenediamine [PMID 19013360]; acrolein [PMID 32845096]; atrazine [PMID 22378314, 25929836]; benzo[a]pyrene [PMID 20106945, 27901495]; bisphenol A [PMID 25181051, 29275510, 30248606, 32145629]; cobalt dichloride [PMID 19320972]; coumestrol [PMID 19167446]; ozone [PMID 32845096]; paracetamol [PMID 25704631, 33387578]; quercetin [PMID 21632981]; thapsigargin [PMID 22378314]; tunicamycin [PMID 22378314]; valproic acid [PMID 23179753, 25979313, 28001369, 29154799].